Sugct (MGI:MGI:1923221)
GO-CAM causal activity model. Organism: Mus musculus.

Other statements:
- Sugct (located in mitochondrion) [PMID 18614015]